Reaction: Germacra-1(10),4,11(13)-trien-12-ol + NADP+ <=> Germacra-1(10),4,11(13)-trien-12-al + NADPH + H+
KEGG reaction R09546

Equation
Germacra-1(10),4,11(13)-trien-12-ol + NADP+ <=> Germacra-1(10),4,11(13)-trien-12-al + NADPH + H+

Enzymes
  Deleted entry (EC 1.1.1.314)

Comment
  first step of two-step reaction (see
  R09548, R09546+R09547
  )
